6,6-dimethyl-2-phenylethynyl-7,8-dihydro-6H-quinolin-5-one
Rattus norvegicus, Comparative Toxicogenomics Database, MeSH C571008

6,6-dimethyl-2-phenylethynyl-7,8-dihydro-6H-quinolin-5-one affects the activity of protein:
- Grm5 (PMID 21161716)
